Data on one enzyme class from the literature (BRENDA) (part 2 of 3)

Ki:
- 0.04 mM for AMP (pH 8.3, 37°C); Cavia porcellus [Murthy 1982]
- 0.2 mM for diphosphate; Homo sapiens [Antonsson 1997]
- 0.2 mM for diphosphate (pH 9.0, 37°C); Homo sapiens [Antonsson 1994]
- 0.6 mM for CaCl2 (pH 9.0, 37°C); Homo sapiens [Antonsson 1994]
- 0.6 mM for phosphate (pH 9.0, 37°C); Homo sapiens [Antonsson 1994]
- 0.8 mM for phosphate; Homo sapiens [Antonsson 1994, Antonsson 1997]
- 1.4 mM for ATP (pH 9.0, 37°C); Homo sapiens [Antonsson 1994]
- 1.4 mM for TTP (pH 9.0, 37°C); Homo sapiens [Antonsson 1994]
- 1.4 mM for UTP (pH 9.0, 37°C); Homo sapiens [Antonsson 1994]
- 1.6 mM for GTP (pH 9.0, 37°C); Homo sapiens [Antonsson 1994]
- 1.8 mM for CTP (pH 9.0, 37°C); Homo sapiens [Antonsson 1994]
- 2 mM for ZnCl2 (pH 9.0, 37°C); Homo sapiens [Antonsson 1994]
- 3.8 mM for UDP (pH 9.0, 37°C); Homo sapiens [Antonsson 1994]
- 4 mM for CDP (pH 9.0, 37°C); Homo sapiens [Antonsson 1994]
- 4.1 mM for ADP (pH 9.0, 37°C); Homo sapiens [Antonsson 1994]

KM:
- 0.0095 mM for CDP-diacylglycerol; Rattus norvegicus [Antonsson 1997]
- 0.0095 mM for CDP-diacylglycerol (pH 8.6, 37°C); Rattus norvegicus [Monaco 1994]
- 0.01 mM for CDP-diacylglycerol (pH 8.0, 30°C); Arabidopsis thaliana [Justin 2003]
- 0.015 mM for myo-inositol (pH 8.5, 37°C, exchange reaction); Chlamydomonas reinhardtii [Blouin 2003]
- 0.018 mM for CDP-diacylglycerol (pH 8.5, 37°C); Canis lupus familiaris [Parries 1984]
- 0.01929 mM for CDP-dipalmitin (pH 6.8, 37°C, 0.010 mM Ca2+); Canis lupus familiaris [Kasinathan 1988]
- 0.0195 mM for CDP-dipalmitin (pH 6.8, 37°C, 0.0001 mM Ca2+); Canis lupus familiaris [Kasinathan 1988]
- 0.022 mM for CMP (pH 8.0, 30°C); Saccharomyces cerevisiae [Klezovitch 1993]
- 0.029 mM for 2-deoxy-CDP-diacylglycerol (pH 9.0, 37°C); Candida albicans [Antonsson 1996]
- 0.03 mM for CDP-1-stearoyl-2-oleoylglycerol (pH 8.3, 37°C); Cavia porcellus [Murthy 1982]
- 0.036 mM for CDP-diacylglycerol; Homo sapiens [Antonsson 1997]
- 0.036 mM for CDP-diacylglycerol (pH 9.0, 37°C); Candida albicans [Antonsson 1996]
- 0.045 mM for 2-deoxy-CDP-diacylglycerol; Homo sapiens [Antonsson 1997]
- 0.045 mM for CDP-1-stearoyl-2-arachidonoylglycerol (pH 8.3, 37°C); Cavia porcellus [Murthy 1982]
- 0.05 mM for CDP-dipalmitoyl-sn-glycerol (pH 8.3, 37°C); Cavia porcellus [Murthy 1982]
- 0.06 mM for CDP-didecanoyl-sn-glycerol; Bos taurus [Wootton 1977]
- 0.06 mM for myo-inositol (pH 7.5, 37°C); Rattus norvegicus [Cubitt 1989]
- 0.066 mM for myo-inositol (pH 8.0, 30°C, CMP-independent exchange reaction); Saccharomyces cerevisiae [Klezovitch 1993]
- 0.07 mM for CDP-diacylglycerol; Saccharomyces cerevisiae [Nikawa 1997]
- 0.08 mM for myo-inositol (pH 8.0, 30°C); Saccharomyces cerevisiae [Fischl 1986]
- 0.09 mM for myo-inositol (pH 8.0, 30°C, forward reaction); Saccharomyces cerevisiae [Klezovitch 1993]
- 0.1 mM for myo-inositol (pH 8.5, 37°C); Oryctolagus cuniculus [Bleasdale 1979]
- 0.16 mM for CDP-diacylglycerol; Plasmodium knowlesi [Elabbadi 1994]
- 0.16 mM for CDP-distearoylglycerol (pH 8.3, 37°C); Cavia porcellus [Murthy 1982]
- 0.17 mM for CDP-diglyceride (pH 8.6, 37°C); Rattus norvegicus [Takenawa 1977]
- 0.18 mM for CDP-diacylglycerol (pH 8.5, 37°C); Oryctolagus cuniculus [Bleasdale 1979]
- 0.2 mM for myo-inositol (pH 8.5, 37°C); Chlamydomonas reinhardtii [Blouin 2003]
- 0.21 mM for CDP-diacylglycerol (pH 7.5, 37°C); Rattus norvegicus [Cubitt 1989]
- 0.21 mM for myo-inositol (pH 8.0, 37°C); Saccharomyces cerevisiae [Carman 1992]
- 0.277 mM for myo-inositol (pH 8.0, 30°C, CMP-stimulated exchange reaction); Saccharomyces cerevisiae [Klezovitch 1993]
- 0.28 mM for myo-inositol; Homo sapiens [Antonsson 1997]
- 0.28 mM for myo-inositol (pH 9.0, 37°C); Homo sapiens [Antonsson 1994]
- 0.3 mM for myo-inositol (pH 8.5, 37°C); Ricinus communis [Sexton 1978]
- 0.4 mM for myo-inositol (pH 8.0, 30°C); Arabidopsis thaliana [Justin 2003]
- 0.55 mM for myo-inositol (pH 9.0, 30°C); Candida albicans [Antonsson 1996]
- 0.6 mM for myo-inositol (pH 6.8, 37°C, 0.01 mM Ca2+); Canis lupus familiaris [Kasinathan 1988]
- 0.71 mM for myo-inositol; Bos taurus [Wootton 1977]
- 0.76 mM for myo-inositol (pH 8.5, 37°C); Canis lupus familiaris [Parries 1984]
- 1 mM for myo-inositol; Plasmodium knowlesi [Elabbadi 1994]
- 1.3 mM for myo-inositol; Rattus norvegicus [Antonsson 1997]
- 1.3 mM for myo-inositol (pH 8.6, 37°C); Rattus norvegicus [Monaco 1994]
- 1.35 mM for CDP-dipalmitoylglyceride (pH 8.5, 37°C); Ricinus communis [Sexton 1978]
- 1.5 mM for myo-inositol (pH 6.8, 37°C, 0.003 mM Ca2+); Canis lupus familiaris [Kasinathan 1988]
- 1.6 mM for myo-inositol (pH 6.8, 37°C, 0.0001 mM Ca2+); Canis lupus familiaris [Kasinathan 1988]
- 2.5 mM for myo-inositol (pH 8.6, 37°C); Rattus norvegicus [Takenawa 1977]
- 2.8 mM for CMP (pH 8.5, 37°C); Oryctolagus cuniculus [Bleasdale 1979]

Specific activity:
- 1.5 nmol/h/1x10(10) cells, wild-type, in culture phosphatidylinositol synthesis, intact yeast cells after overexpression; Plasmodium falciparum [Wengelnik 2007]
- 2.0 nmol/h/1x10(10) cells, hybrid Hy4, in culture phosphatidylinositol synthesis, intact yeast cells after overexpression; Plasmodium falciparum [Wengelnik 2007]
- 3.4 nmol/min per 1x10(10) infected red blood cells; Plasmodium falciparum [Wengelnik 2007]
- 3.7 nmol/h/1x10(10) cells, hybrid Hy3, in culture phosphatidylinositol synthesis, intact yeast cells after overexpression; Plasmodium falciparum [Wengelnik 2007]
- no detectable activity for hybrid Hy3, in vitro phosphatidylinositol synthesis, yeast membrane extracts after overexpression; Plasmodium falciparum [Wengelnik 2007]
- 0.000023 µmol/min/mg (wild-type, in vitro phosphatidylinositol synthesis, yeast membrane extracts after overexpression); Plasmodium falciparum [Wengelnik 2007]
- 0.000036 µmol/min/mg (hybrid Hy4, in vitro phosphatidylinositol synthesis, yeast membrane extracts after overexpression); Plasmodium falciparum [Wengelnik 2007]
- 0.00025 µmol/min/mg; Rattus norvegicus [Cubitt 1989]
- 0.0008-0.0009 µmol/min/mg; Saccharomyces cerevisiae [Fischl 1986]
- 0.001-0.002 µmol/min/mg; Candida albicans [Antonsson 1996]
- 0.002-0.009 µmol/min/mg; Bos taurus [Wootton 1977]
- 0.0113 µmol/min/mg; Rattus norvegicus [Takenawa 1977]
- 0.03 µmol/min/mg; Canis lupus familiaris [Parries 1984]
- 0.29 µmol/min/mg; Canis lupus familiaris [Parries 1984]
- 0.8 µmol/min/mg; Saccharomyces cerevisiae [Fischl 1983, Carman 1992]
- 1.233 µmol/min/mg; Rattus norvegicus [Rao 1974]
- 2.788 µmol/min/mg; Rattus norvegicus [Monaco 1994]
- 2.8 µmol/min/mg; Rattus norvegicus [Antonsson 1997]
- 34 µmol/min/mg; Homo sapiens [Antonsson 1994, Antonsson 1997]

Function:
- the Pis1 enzyme structure is strongly affected by mild detergents. Modeling of enzyme Pis1 structure, overview; Saccharomyces cerevisiae [Bochud 2015]
- evolution (the enzyme belongs to the CDP-alcohol phosphatidyltransferase (CAPT) superfamily. Members of the family share the so-called CAPT motif, which forms the active site of all these enzymes. The CAPT motif of phosphatidylinositol synthase Pis1 is located to the cytosolic side, structure comparisons, overview); Saccharomyces cerevisiae [Bochud 2015]
- malfunction (ZmPIS complements the yeast PIS1 mutant phenotype (nonviable on medium with or without lysine)); Zea mays [Zhai 2012]
- malfunction (overexpression of ZmPIS leads to elevated levels of phospholipids and galactolipids in transgenic tobacco leaves under drought stress conditions compared to that of wild-type. These changes are correlated with increased drought tolerance); Zea mays [Zhai 2012]
- malfunction (overexpression of the phosphatidylinositol synthase gene (ZmPIS) confers drought stress tolerance by altering membrane lipid composition and increasing abscisic acid synthesis in maize. Lipid profiling analysis shows that, under drought stress conditions, the overexpression of ZmPIS in maize results in significantly elevated levels of most phospholipids and galactolipids in leaves compared with those in wild-type. The expression of some genes involved in the phospholipid metabolism pathway and the abscisic acid biosynthesis pathway including ZmPLC, ZmPLD, ZmDGK1, ZmDGK3, ZmPIP5K9, ZmABA1, ZmNCED, ZmAAO1, ZmAAO2 and ZmSCA1, is markedly upregulated in the overexpression lines after drought stress. The drought stress tolerance of the ZmPIS sense transgenic plants is enhanced significantly at the preflowering stages compared with wild-type maize plants); Zea mays [Liu 2013]
- malfunction (removal of the endoplasmic reticulum retrieval sequence from wild-type enzyme Pis1 enhances its activity, suggesting an influence of the lipid environment); Saccharomyces cerevisiae [Bochud 2015]
- malfunction (using a cdipt knockout it shown that cdipt is required for lens structural integrity and photoreceptor cell survival in the zebrafish eye); Danio rerio [Murphy 2011]
- metabolism (in eukarya, phosphatidylinositol (PI) is only biosynthesized from CDP-diacylglycerol (CDP-DAG) and inositol); Homo sapiens, Saccharomyces cerevisiae [Morii 2013]
- metabolism (phosphatidylinositol synthase is a key enzyme in the phospholipid pathway, it catalyzes the first step of the phosphatidylinositol signalling pathway); Zea mays [Liu 2013]
- physiological function (the enzyme is responsible for phosphatidylinositol synthesis, which is not only a structural component of cell membranes, but also the precursor of the phospholipid signal molecules that regulate plant response to environment stresses. ZmPIS regulates the plant response to drought stress through altering membrane lipid composition and increasing abscisic acid synthesis in maize); Zea mays [Liu 2013]
- physiological function (transgenic cotton plants in which the expression of cotton phosphatidylinositol synthase gene PIS is controlled by the fiber-specific SCFP promoter element, show the specific up-regulation of PIS during cotton fiber development. Phosphatidylinositol content is significantly enhanced in transgenic cotton fibers and the elevated level of phosphatidylinositol stimulates the expression of genes involved in phosphatidylinositol phosphorylation as well as promoting lignin/lignin-like phenolic biosynthesis); Gossypium hirsutum [Long 2018]

Localisation:
- little or no activity in the plastids; Chlamydomonas reinhardtii [Blouin 2003]
- endoplasmic reticulum; Ricinus communis, Glycine max, Canis lupus familiaris, Rattus norvegicus, Homo sapiens, Oryctolagus cuniculus, Chlamydomonas reinhardtii, Trypanosoma brucei, Solanum tuberosum [Sexton 1978, Robinson 1982, Parries 1984, Cubitt 1989, Antonsson 1994, Antonsson 1997, Blouin 2003, Martin 2006, Davy de Virville 2010]
- endoplasmic reticulum (localized to both the rough and the smooth endoplasmic reticulum); Rattus norvegicus [Antonsson 1997]
- endoplasmic reticulum (transient gene expression in onion epidermal cells, C-terminal CFP-tag, confocal microscopy, centre of punctuate structures); Arabidopsis thaliana [Loefke 2008]
- endoplasmic reticulum (transient gene expression in onion epidermal cells, C-terminal EYFP-tag, confocal microscopy, periphery of punctuate structures); Arabidopsis thaliana [Loefke 2008]
- endoplasmic reticulum membrane (membrane topology of enzyme Pis, overview. The enzyme central sequence contains 6 transmembrane helices); Saccharomyces cerevisiae [Bochud 2015]
- Golgi apparatus; Homo sapiens, Rattus norvegicus, Trypanosoma brucei [Antonsson 1994, Antonsson 1997, Martin 2006]
- Golgi apparatus (transient gene expression in onion epidermal cells, C-terminal EYFP-tag, confocal microscopy, limited overlap with marker (rat sialyl-S-transferase)); Arabidopsis thaliana [Loefke 2008]
- membrane; Glycine max, Saccharomyces cerevisiae, Canis lupus familiaris, Rattus norvegicus, Plasmodium knowlesi, Zea mays, Gallus gallus, Cavia porcellus, Arabidopsis thaliana, Chlamydomonas reinhardtii, Plasmodium falciparum [Robinson 1982, Fischl 1983, Parries 1985, Cubitt 1989, Carman 1992, Elabbadi 1994, Justin 1995, Antonsson 1997, Xue 2000, Blouin 2003, Wengelnik 2007, Liu 2013]
- membrane (membrane fraction of overexpressing Escherichia coli); Arabidopsis thaliana [Loefke 2008]
- membrane (membrane-bound); Rattus norvegicus, Canis lupus familiaris, Saccharomyces cerevisiae, Homo sapiens, Candida albicans [Rao 1974, Parries 1984, Fischl 1986, Antonsson 1994, Antonsson 1996, Antonsson 1997]
- microsome; Cavia porcellus, Rattus norvegicus, Mus musculus, Bos taurus, Oryctolagus cuniculus, Glycine max, Saccharomyces cerevisiae, Canis lupus familiaris, Homo sapiens, Zea mays, Candida albicans, Chlamydomonas reinhardtii, Tetrahymena vorax [Prottey 1967, Rao 1974, Hokin-Neaverson 1977, Takenawa 1977, Wootton 1977, Bleasdale 1979, Robinson 1982, Fischl 1983, Parries 1984, Parries 1985, Carman 1992, Antonsson 1994, Justin 1995, Antonsson 1996, Antonsson 1997, Nikawa 1997, Blouin 2003, Riggs 2007, Bochud 2015]
- microsome (microsomal fractions from Tetrahymena vorax, positive for NADPH-cytochrome c reductase activity); Tetrahymena vorax [Riggs 2007]
- mitochondrial membrane; Saccharomyces cerevisiae [Carman 1992]
- mitochondrial membrane (outer mitochondrial membrane); Saccharomyces cerevisiae [Nikawa 1997]
- mitochondrion; Saccharomyces cerevisiae [Fischl 1983, Carman 1992]
- mitochondrion (sub-cellular localization of PIS is studied in Solanum tuberosum by membrane fractionation, enzymatic analysis and by confocal microscopy in living cells. In potato, beside the endoplasmic reticulum, the activity of PIS is found to be tightly associated to mitochondria, more specifically to the outer mitochondrial membrane); Solanum tuberosum [Davy de Virville 2010]
- plasma membrane; Canis lupus familiaris, Rattus norvegicus, Saccharomyces cerevisiae [Kasinathan 1988, Cubitt 1989, Carman 1992, Antonsson 1997]
- plasma membrane (proximal tubule cells); Oryctolagus cuniculus [Antonsson 1997]
- sarcoplasmic reticulum; Canis lupus familiaris [Kasinathan 1988]

Source tissue:
- A-431 cell; Homo sapiens [Imoto 1992]
- brain; Cavia porcellus, Gallus gallus, Rattus norvegicus, Bos taurus [Murthy 1982, Antonsson 1997]
- brain (cerebral hemisphere); Rattus norvegicus [Rao 1974]
- cerebral cortex; Oryctolagus cuniculus [Antonsson 1997]
- coleoptile; Zea mays [Justin 1995]
- endosperm; Ricinus communis [Sexton 1978]
- epidermis (carcinoma cell); Homo sapiens [Imoto 1992]
- erythrocyte; Meleagris gallopavo [Antonsson 1997]
- fibroblast (NIH3T3 cells); Mus musculus [Deguchi 2002]
- germ; Glycine max [Robinson 1982]
- glioma cell; Oryctolagus cuniculus [Antonsson 1997]
- heart; Gallus gallus, Cavia porcellus [Antonsson 1997]
- kidney; Cavia porcellus [Antonsson 1997]
- leaf; Arabidopsis thaliana, Zea mays [Loefke 2008, Liu 2013]
- liver; Rattus norvegicus, Gallus gallus, Cavia porcellus [Takenawa 1977, Monaco 1994, Antonsson 1997]
- lung; Oryctolagus cuniculus, Cavia porcellus [Bleasdale 1979, Antonsson 1997]
- mammary gland; Bos taurus [Wootton 1977]
- neuroblastoma cell; Oryctolagus cuniculus [Antonsson 1997]
- NIH-3T3 cell; Mus musculus [Deguchi 2002]
- pancreas; Cavia porcellus, Mus musculus, Canis lupus familiaris [Prottey 1967, Hokin-Neaverson 1977, Parries 1984, Parries 1985, Antonsson 1997]
- pituitary gland tumor cell (GH3 tumour); Rattus norvegicus [Cubitt 1989, Antonsson 1997]
- placenta; Homo sapiens [Antonsson 1994, Antonsson 1997]
- seed; Glycine max [Robinson 1982]
- seedling; Zea mays [Justin 1995]
- spleen; Cavia porcellus [Antonsson 1997]

Variants:
- an addition of a KXKXX motif reduces the activity of Pis1 by a factor of 2; Saccharomyces cerevisiae [Bochud 2015]
- an artificial gene construct for a protein homologous to phosphatidylinositol phosphate synthase of Mycobacterium tuberculosis and archaetidylinositol phosphate synthase of Methanothermobacter thermautotrophicus is cloned in Escherichia coli and introduced into Homo sapiens cells. The recombinant cells do not show phosphatidylinositol phosphate synthase or archaetidylinositol phosphate synthase activities. Phosphatidylinositol synthase and archaetidylinositol synthase activities are determined, 7 pmol/h/mg and 2 pmol/h/mg, respectively; Homo sapiens [Morii 2013]
- an artificial gene construct for a protein homologous to phosphatidylinositol phosphate synthase of Mycobacterium tuberculosis and archaetidylinositol phosphate synthase of Methanothermobacter thermautotrophicus is cloned in Escherichia coli and introduced into Saccharomyces cerevisiae cells. The recombinant cells do not show phosphatidylinositol phosphate synthase or archaetidylinositol phosphate synthase activities. Phosphatidylinositol synthase and archaetidylinositol synthase activities are determined, 107 pmol/h/mg and 7 pmol/h/mg, respectively; Saccharomyces cerevisiae [Morii 2013]
- conditional double knockout mutant in the bloodstream form of Trypanosoma is not viable under nonpermissive conditions, which lead to a decrease in the amount of enzyme protein; Trypanosoma brucei [Martin 2006]
- gene successfully complements a Saccharomyces cerevisiae PIS1 deletion mutant; Plasmodium falciparum [Wengelnik 2007]
- generation of transgenic maize constitutively overexpressing or underexpressing gene ZmPIS, encoding PIS from maize, under the control of a maize ubiquitin promoter. Lipid profiling analysis shows that, under drought stress conditions, the overexpression of ZmPIS in maize results in significantly elevated levels of most phospholipids and galactolipids in leaves compared with those in wild-type plants, analysis of expression pattern of genes involved in the phospholipid metabolism pathway and drought response, phenotype, overview. Sense transgenic plants are more tolerant to drought stress at the pre-flowering stage and retain more solutes and water under drought stress conditions; Zea mays [Liu 2013]
- C148W (polymorphism of unclear relevance, amplified from plant cDNA, mismatch with annotated genomic sequence); Arabidopsis thaliana [Loefke 2008]
- H114Q (oligonucleotide-mediated site-directed mutagenesis, substitution of amino acid at position 114 from His (CAC) + Gln (CAA) results in a 200fold increase in Km of the enzyme for myo-inositol, making cells auxotrophic for myo-inositol); Saccharomyces cerevisiae [Nikawa 1997]
- Hy3 (hybrid construct of 57 N-terminal amino acids from Saccharomyces cerevisiae PIS and 159 C-terminal amino acids from PfPIS, no in vitro activity, 60% complementation of in vivo activity in yeast lacking endogenous PIS gene compared to ScPIS complementation efficiency (100%)); Plasmodium falciparum [Wengelnik 2007]
- Hy4 (hybrid construct of 14 N-terminal amino acids from Saccharomyces cerevisiae PIS and 202 C-terminal amino acids from PfPIS, 37% complementation of in vivo activity in yeast lacking endogenous PIS gene compared to ScPIS complementation efficiency (100%)); Plasmodium falciparum [Wengelnik 2007]
- K65C (site-directed mutagenesis, cysteine installation for substituted cysteine analysis method, SCAM); Saccharomyces cerevisiae [Bochud 2015]
- N67C (site-directed mutagenesis, cysteine installation for substituted cysteine analysis method, SCAM); Saccharomyces cerevisiae [Bochud 2015]
- S111C (missense mutation leads to lens opaque (lop) phenotype. Mutation is located in the catalytic domain of the 213 amino acid phosphatidylinositol (PI) synthase enzyme); Danio rerio [Murphy 2011]

Subunits:
- ? * 21000, SDS-PAGE; Rattus norvegicus [Monaco 1994, Antonsson 1997]
- ? * 30000 + ? * 60000, SDS-PAGE; Canis lupus familiaris [Parries 1984]
- ? * 34000, SDS-PAGE; Saccharomyces cerevisiae [Fischl 1983]
- x * 23735, calculated; Plasmodium knowlesi [Wengelnik 2007]
- x * 23924, calculated; Plasmodium falciparum [Wengelnik 2007]
- monomer (SDS-PAGE); Plasmodium knowlesi [Elabbadi 1994]

Molecular weight:
- 150000-200000 Da (gel filtration); Rattus norvegicus [Monaco 1994]
- 21000 Da (? * 21000, SDS-PAGE); Rattus norvegicus [Monaco 1994, Antonsson 1997]
- 23610 Da; Rattus norvegicus [Antonsson 1997]
- 23610 Da (primary translate deduced from the encoding gene, PIS); Rattus norvegicus [Nikawa 1997]
- 23735 Da (x * 23735, calculated); Plasmodium knowlesi [Wengelnik 2007]
- 23740 Da (theoretical); Plasmodium knowlesi [Wengelnik 2007]
- 23920 Da (theoretical); Plasmodium falciparum [Wengelnik 2007]
- 23924 Da (x * 23924, calculated); Plasmodium falciparum [Wengelnik 2007]
- 24000 Da (SDS-PAGE); Homo sapiens [Antonsson 1994, Antonsson 1997]
- 24000 Da (calculated from cDNA); Zea mays [Zhai 2012]
- 24820 Da (calculated molecular mass from the cloned PI synthase gene); Saccharomyces cerevisiae [Nikawa 1997]
- 27800 Da (calculated from cDNA); Toxoplasma gondii [Seron 2000]
- 30000 Da (? * 30000 + ? * 60000, SDS-PAGE); Canis lupus familiaris [Parries 1984]
- 300000 Da (partially purified enzyme, ultrafiltration); Rattus norvegicus [Rao 1974]
- 34000 Da; Rattus norvegicus, Saccharomyces cerevisiae [Antonsson 1997, Nikawa 1997]
- 34000 Da (? * 34000, SDS-PAGE); Saccharomyces cerevisiae [Fischl 1983]
- 34000 Da (SDS-PAGE); Saccharomyces cerevisiae [Fischl 1986, Nikawa 1997]
- 60000 Da (? * 30000 + ? * 60000, SDS-PAGE); Canis lupus familiaris [Parries 1984]
- 60000 Da (SDS-PAGE); Rattus norvegicus [Takenawa 1977]

pH optimum:
- 6.2 (pH optimum for reverse reaction); Oryctolagus cuniculus [Bleasdale 1979]
- 6.5-7 (pH optimum in reverse direction); Canis lupus familiaris [Parries 1984]
- 7 (optimum for exchange reaction); Saccharomyces cerevisiae [Klezovitch 1993]
- 7-7.5; Rattus norvegicus [Cubitt 1989]
- 7.2 (assay at); Saccharomyces cerevisiae [Bochud 2015]
- 7.5; Cavia porcellus [Prottey 1967]
- 7.7 (CTP and phosphatidic acid as substrate); Bos taurus [Wootton 1977]
- 7.8; Tetrahymena vorax [Riggs 2007]
- 7.8 (30°C); Tetrahymena vorax [Riggs 2007]
- 8; Saccharomyces cerevisiae, Plasmodium knowlesi [Fischl 1983, Fischl 1986, Carman 1992, Klezovitch 1993, Elabbadi 1994]
- 8 (assay at); Homo sapiens, Saccharomyces cerevisiae [Morii 2013]
- 8 (exchange reaction); Chlamydomonas reinhardtii [Blouin 2003]
- 8 (highest activity in Tris buffer, only 43% of the activity in glycine/NaOH buffer at pH 9.5); Candida albicans [Antonsson 1996]
- 8 (in Tris/HCl buffer, maximal activity is 60% of the activity in glycylglycine/NaOH at pH 9.0, at pH 9.0 almost no activity in Tris/HCl buffer); Homo sapiens [Antonsson 1994]
- 8-9; Canis lupus familiaris [Kasinathan 1988]
- 8.5; Ricinus communis [Sexton 1978]
- 8.5 (pH optimum for reverse reaction); Saccharomyces cerevisiae [Klezovitch 1993]
- 8.5-9; Bos taurus, Chlamydomonas reinhardtii [Antonsson 1997, Blouin 2003]
- 8.5-9 (CDP-diacyl-sn-glycerol as substrate); Bos taurus [Wootton 1977]
- 8.5-9 (optimum in the forward direction); Canis lupus familiaris [Parries 1984]
- 8.6; Rattus norvegicus [Takenawa 1977]
- 8.8-9.4; Oryctolagus cuniculus [Bleasdale 1979]
- 9 (in glycylglycine/NaOH or glycine/NaOH buffer); Homo sapiens [Antonsson 1994]
- 9.5 (glycine NaOH buffer); Candida albicans [Antonsson 1996]

pH range:
- 6-8; Cavia porcellus [Prottey 1967]
- 6.5-10; Saccharomyces cerevisiae [Klezovitch 1993]
- 6.5-10 (little or no activity detectable at pH 6.3 and pH 5.5); Canis lupus familiaris [Kasinathan 1988]
- 6.5-10.5; Candida albicans [Antonsson 1996]
- 6.5-9.5 (at pH 7.0 activity is approximately one-fourth that observed at optimum pH 8.8, enzyme is equally active at pH 8.5); Oryctolagus cuniculus [Bleasdale 1979]
- 7.3-8.4 (30°C, 90% of maximum activity); Tetrahymena vorax [Riggs 2007]
- 7.3-8.4 (about 90% of maximum activity within this range); Tetrahymena vorax [Riggs 2007]

Temperature optimum:
- 22 °C (assay at rrom temperature); Saccharomyces cerevisiae [Bochud 2015]
- 30 °C; Tetrahymena vorax [Riggs 2007]
- 30 °C (assay at); Solanum tuberosum, Saccharomyces cerevisiae [Davy de Virville 2010, Morii 2013]
- 30 °C (pH 7.8); Tetrahymena vorax [Riggs 2007]
- 35 °C; Saccharomyces cerevisiae [Fischl 1983]
- 37 °C (assay at); Homo sapiens [Morii 2013]
- 50 °C; Homo sapiens [Antonsson 1994]
- 55 °C; Candida albicans [Antonsson 1996]

Enzyme: EC 2.7.8.11: CDP-diacylglycerol-inositol 3-phosphatidyltransferase.

References:
[Murthy 1982] Murthy, P.P.N.; Agranoff, B.W. Stereospecific synthesis and enzyme studies of CDP-diacylglycerols (1982), Biochim. Biophys. Acta, 712, 473-483.
[Prottey 1967] Prottey, C.; Hawthorne, J.N. The biosynthesis of phosphatidic acid and phosphatidylinositol in mammalian pancreas (1967), Biochem. J., 105, 379-392.
[Rao 1974] Rao, R.H.; Strickland, K.P. On the solubility, stability and partial purification of CDPdiacyl-sn-glycerol: inositol transferase from rat brain (1974), Biochim. Biophys. Acta, 348, 306-314.
[Hokin-Neaverson 1977] Hokin-Neaverson, M.; Sadeghian, K.; Harris, D.W.; Merrin, J.S. Synthesis of CDP-diglyceride from phosphatidylinositol and CMP (1977), Biochem. Biophys. Res. Commun., 78, 364-371.
[Takenawa 1977] Takenawa, T.; Egawa, K. CDP-diglyceride:inositol transferase from rat liver. Purification and properties (1977), J. Biol. Chem., 252, 5419-5423.
[Wootton 1977] Wootton, J.A.; Kinsella, J.E. Properties of cytidinediphosphodiacyl-sn-glycerol:myoinositol transferase of bovine mammary tissue (1977), Int. J. Biochem., 8, 449-456.
[Sexton 1978] Sexton, J.S.; Moore, T.S. Phosphatidylinositol synthesis in castor bean endosperm (1978), Plant Physiol., 62, 978-980.
[Bleasdale 1979] Bleasdale, J.E.; Wallis, P.; MacDonald, P.C.; Johnston, J.M. Characterization of the forward and reverse reactions catalyzed by CDP-diacylglycerol:inositol transferase in rabbit lung tissue (1979), Biochim. Biophys. Acta, 575, 135-147.
[Robinson 1982] Robinson, M.L.; Carman, G.M. Solubilization of microsomal-associated phosphatidylinositol synthase from germinating soybeans (1982), Plant Physiol., 69, 146-149.
[Fischl 1983] Fischl, A.S.; Carman, G.M. Phosphatidylinositol biosynthesis in Saccharomyces cerevisiae: purification and properties of microsome-associated phosphatidylinositol synthase (1983), J. Bacteriol., 154, 304-311.
[Parries 1984] Parries, G.S.; Hokin-Neaverson, M. Phosphatidylinositol synthase from canine pancreas: solubilization by n-octyl glucopyranoside and stabilization by manganese (1984), Biochemistry, 23, 4785-4791.
[Parries 1985] Parries, G.S.; Hokin-Neaverson, M. Inhibition of phosphatidylinositol synthase and other membrane-associated enzymes by stereoisomers of hexachlorocyclohexane (1985), J. Biol. Chem., 260, 2687-2693.
[Fischl 1986] Fischl, A.S.; Homann, M.J.; Poole, M.A.; Carman, G.M. Phosphatidylinositol synthase from Saccharomyces cerevisiae. Reconstitution, characterization, and regulation of activity (1986), J. Biol. Chem., 261, 3178-3183.
[Kasinathan 1988] Kasinathan, C.; Kirchberger, M.A. Presence of a Ca2+-sensitive CDPdiglyceride-inositol transferase in canine cardiac sarcoplasmic reticulum (1988), Biochemistry, 27, 2834-2839.
[Cubitt 1989] Cubitt, A.B.; Gershengorn, M.C. Characterization of a salt-extractable phosphatidylinositol synthase from rat pituitary-tumour membranes (1989), Biochem. J., 257, 639-644.
[Carman 1992] Carman, G.M.; Fischl, A.S. Phosphatidylinositol synthase from yeast (1992), Methods Enzymol., 209, 305-312.
[Imoto 1992] Imoto, M.; Taniguchi, Y.; Umezawa, K. Inhibition of CDP-DG: inositol transferase by inostamycin (1992), J. Biochem., 112, 299-302.
[Klezovitch 1993] Klezovitch, O.; Brandenburger, Y.; Geindre, M.; Deshusses, J. Characterization of reactions catalysed by yeast phosphatidylinositol synthase (1993), FEBS Lett., 320, 256-260.
[Antonsson 1994] Antonsson, B.E. Purification and characterization of phosphatidylinositol synthase from human placenta (1994), Biochem. J., 297, 517-522.
[Elabbadi 1994] Elabbadi, N.; Ancelin, M.L.; Vial, H.J. Characterization of phosphatidylinositol synthase and evidence of a polyphosphoinositide cycle in Plasmodium-infected erythrocytes (1994), Mol. Biochem. Parasitol., 63, 179-192.
[Monaco 1994] Monaco, M.E.; Feldman, M.; Kleinberg, D.L. Identification of rat liver phosphatidylinositol synthase as a 21 kDa protein (1994), Biochem. J., 304, 301-305.
[Justin 1995] Justin, A.M.; Hmyene, A.; Kader, J.C.; Mazliak, P. Compared selectivities of the phosphatidylinositol-synthase from maize coleoptiles either in microsomal membranes or after solubilization (1995), Biochim. Biophys. Acta, 1255, 161-166.
[Antonsson 1996] Antonsson, B.E.; Klig, L.S. Candida albicans phosphatidylinositol synthase has common features with both Saccharomyces cerevisiae and mammalian phosphatidylinositol synthases (1996), Yeast, 12, 449-456.
[Antonsson 1997] Antonsson, B. Phosphatidylinositol synthase from mammalian tissues (1997), Biochim. Biophys. Acta, 1348, 179-186.
[Nikawa 1997] Nikawa, J.; Yamashita, S. Phosphatidylinositol synthase from yeast (1997), Biochim. Biophys. Acta, 1348, 173-178.
[Seron 2000] Seron, K.; Dzierszinski, F.; Tomavo, S. Molecular cloning, functional complementation in Saccharomyces cerevisiae and enzymatic properties of phosphatidylinositol synthase from the protozoan parasite Toxoplasma gondii (2000), Eur. J. Biochem., 267, 6571-6579.
[Xue 2000] Xue, H.W.; Hosaka, K.; Plesch, G.; Mueller-Roeber, B. Cloning of Arabidopsis thaliana phosphatidylinositol synthase and functional expression in the yeast pis mutant (2000), Plant Mol. Biol., 42, 757-764.
[Deguchi 2002] Deguchi, A.; Segawa, K.; Hosaka, K.; Weinstein, I.B.; Umezawa, K. Overexpression of phosphatidylinositol synthase enhances growth and G1 progression in NIH3T3 cells (2002), Jpn. J. Cancer Res., 93, 157-166.
[Blouin 2003] Blouin, A.; Lavezzi, T.; Moore, T.S. Membrane lipid biosynthesis in Chlamydomonas reinhardtii. Partial characterization of CDP-diacylglycerol:myo-inositol 3-phosphatidyltransferase (2003), Plant Physiol. Biochem., 41, 11-16.
[Justin 2003] Justin, A.M.; Kader, J.C.; Collin, S. Synthetic capacity of Arabidopsis phosphatidylinositol synthase 1 expressed in Escherichia coli (2003), Biochim. Biophys. Acta, 1634, 52-60.
[Martin 2006] Martin, K.L.; Smith, T.K. Phosphatidylinositol synthesis is essential in bloodstream form Trypanosoma brucei (2006), Biochem. J., 396, 287-295.
[Riggs 2007] Riggs, B.M.; Lansley, T.A.; Ryals, P.E. Phosphatidylinositol synthase of Tetrahymena: inositol isomers as substrates in phosphatidylinositol biosynthesis and headgroup exchange reactions (2007), J. Eukaryot. Microbiol., 54, 119-124.
[Wengelnik 2007] Wengelnik, K.; Vial, H.J. Characterisation of the phosphatidylinositol synthase gene of Plasmodium species (2007), Res. Microbiol., 158, 51-59.
[Loefke 2008] Loefke, C.; Ischebeck, T.; Koenig, S.; Freitag, S.; Heilmann, I. Alternative metabolic fates of phosphatidylinositol produced by phosphatidylinositol synthase isoforms in Arabidopsis thaliana (2008), Biochem. J., 413, 115-124.
[Murphy 2011] Murphy, T.R.; Vihtelic, T.S.; Ile, K.E.; Watson, C.T.; Willer, G.B.; Gregg, R.G.; Bankaitis, V.A.; Hyde, D.R. Phosphatidylinositol synthase is required for lens structural integrity and photoreceptor cell survival in the zebrafish eye (2011), Exp. Eye Res., 93, 460-474.
[Davy de Virville 2010] Davy de Virville, J.; Brown, S.; Cochet, F.; Soler, M.N.; Hoffelt, M.; Ruelland, E.; Zachowski, A.; Collin, S. Assessment of mitochondria as a compartment for phosphatidylinositol synthesis in Solanum tuberosum (2010), Plant Physiol. Biochem., 48, 952-960.
[Zhai 2012] Zhai, S.M.; Gao, Q.; Xue, H.W.; Sui, Z.H.; Yue, G.D.; Yang, A.F.; Zhang, J.R. Overexpression of the phosphatidylinositol synthase gene from Zea mays in tobacco plants alters the membrane lipids composition and improves drought stress tolerance (2012), Planta, 235, 69-84.
[Morii 2013] Morii, H.; Ogawa, M.; Fukuda, K.; Taniguchi, H. Ubiquitous distribution of phosphatidylinositol phosphate synthase and archaetidylinositol phosphate synthase in bacteria and archaea, which contain inositol phospholipid (2013), Biochem. Biophys. Res. Commun., 443, 86-90.
[Bochud 2015] Bochud, A.; Conzelmann, A. The active site of yeast phosphatidylinositol synthase Pis1 is facing the cytosol (2015), Biochim. Biophys. Acta, 1851, 629-640.
[Liu 2013] Liu, X.; Zhai, S.; Zhao, Y.; Sun, B.; Liu, C.; Yang, A.; Zhang, J. Overexpression of the phosphatidylinositol synthase gene (ZmPIS) conferring drought stress tolerance by altering membrane lipid composition and increasing ABA synthesis in maize (2013), Plant Cell Environ., 36, 1037-1055.
[Long 2018] Long, Q.; Yue, F.; Liu, R.; Song, S.; Li, X.; Ding, B.; Yan, X.; Pei, Y. The phosphatidylinositol synthase gene (GhPIS) contributes to longer, stronger, and finer fibers in cotton (2018), Mol. Genet. Genomics, 293, 1139-1149 .